Apoptosis in NAFLD patient
Experimental model and novel therapeutic targets for non-alcoholic fatty liver disease development. Yujin Jin, et al. Korean J Physiol Pharmacol. 2023 Jul 1;27(4). PMC10316197, F3

Liver apoptosis plays several roles in NAFLD progression. Factors such as high glucose levels or cellular dysfunction, including reactive oxygen species (ROS) production, ROS-mediated mitochondrial dysfunction, and endoplasmic reticulum (ER) stress signaling pathways, contribute to the expression of Bax. Mechanistically, PERK-mediated CHOP expression induced Bax mRNA expression, which is one of inducers on mitochondrial dysfunction-mediated apoptosis signaling pathway. After mitochondrial dysfunction occurs cytochrome C releasement required caspase-3 and cleaved PARP ex-pression. In addition, damaged mitochondria produce mtROS and mtROS activated STING/IRF3 phosphorylation-mediated BAX mRNA expression. In addition, complex with SRSF6 and DRAK2 induced abnormal mRNA production of Polg2, Rnasel, and Nme4 and its abnormal form induced mitochondrial dysfunction-mediated hepatocyte apoptosis. Moreover, AMPK activation sup-pressed cleaved caspase-6-mediated apoptosis signaling pathway. NAFLD, non-alcoholic fatty liver disease; CHOP, c/EBP homologous protein; mtROS, mitochondrial ROS; STING, stimulator of interferon gene; IRF3, interferon regulatory factor 3; AMPK, AMP-activated protein kinase

Candidate Homo sapiens genes, from OCR of the figure and alias matching: SRSF6, IRF3, BAX, RNASEL, POLG2, NME4, RNASE1
